Pathway figure: Model for the dynamic exclusion of GLUT4 from the plasma membrane by a retention-retrieval mechanism
Paper: GLUT4 Is Retained by an Intracellular Cycle of Vesicle Formation and Fusion with Endosomes. Ola Karylowski, et al. Mol Biol Cell. 2004 Feb;15(2):870-882. PMC329400, F7
Candidate Homo sapiens genes, from OCR of the figure and alias matching: SLC2A4, FASTK, FOXD3-AS1, IL1RN, LNPEP

Caption: Model for the dynamic exclusion of GLUT4 from the plasma membrane by a retention-retrieval mechanism. In the basal state, GLUT4 vesicles preferentially fuse with endosomes relative to the plasma membrane, thereby depleting the cell surface of GLUT4. Any GLUT4 that is introduced into the plasma membrane is rapidly retrieved by clathrin-mediated endocytosis back to endosomes. Insulin increases the exocytic rate of GLUT4 and thereby induces an increase of GLUT4 in the plasma membrane. Compartments of the insulin-regulated pathway are in gray. The half-time for appearance of GLUT4 at the cell surface in the presence and absence of insulin were directly measured, as was the equilibration time between endosomes and the specialized compartment in the basal state. For kinetic modeling experiments, the following parameters were used: a half-time of GLUT4 internalization of 10 min (), and a steady-state distribution of GLUT4 in the basal state of 4% in the plasma membrane and 48% each in endosomes and the specialized pool. A value of 4% on the surface was calculated from % GLUT4Surface = 1/(1 + (kInternalziation/kExocytosis)), with kInternalziation = 0.07 min-1 () and kExocytosis = 0.003 min-1. The values for k2 in insulin and k4 in basal and insulin conditions were determined using SAAM II compartmentalization modeling software (; ). See text for discussion of the model.
